# C9 mutation
KEGG variant 735v1, Homo sapiens
Type: Loss of function
Gene: C9  complement C9

Variations
mutations; OmimVar: 120940

Networks
Complement cascade (nt06513)

Diseases
Late complement pathway defects (H00103)
Age-related macular degeneration (H00821)

References
Horiuchi T et al. A non-sense mutation at Arg95 is predominant in complement 9 deficiency in Japanese. J Immunol 160:1509-13 (1998) PMID:9570574
Park DH et al. The Challenges and Promise of Complement Therapeutics for Ocular Diseases. Front Immunol 10:1007 (2019) PMID:31156618
